Punicalagin promotes autophagic degradation of human papillomavirus E6 and E7 proteins in cervical cancer through the ROS-JNK-BCL2 pathway
Punicalagin promotes autophagic degradation of human papillomavirus E6 and E7 proteins in cervical cancer through the ROS-JNK-BCL2 pathway. Xialin Xie, et al. Transl Oncol. 2022 May;19:101388. PMC8904240, F7

Schematic of the pathways involved in punicalagin-induced autophagic degradation of E6 and E7. In human papillomavirus (HPV)-infected cervical cancer cells, the binding of BCL2 to BECN1 blocks its interaction with other components of the PIK3C3 complex that regulates autophagosome nucleation for membrane formation. Treatment with punicalagin promotes the production of reactive oxygen species (ROS), which leads to the activation and phosphorylation of JNK. Activated JNK directly phosphorylates BCL2. Phosphorylated BCL2 promotes the dissociation of the BECN1/BCL2 complex. BECN1 binds to the PIK3C3 complex and initiates autophagy. Accelerated autophagosome formation and autophagosome-lysosome fusion lead to the lysosomal degradation of its targets E6 and E7. This results in the suppression of cervical cancer cell proliferation and survival and the inhibition of tumor growth.

Possible Homo sapiens genes, matched automatically to the figure's text: ATG5, BCL2, BECN1, ATG14, PIK3R4, PIK3C3
Possible Mus musculus genes, matched automatically to the figure's text: Atg5, Bcl2, Becn1, Atg14, Pik3r4, Pik3c3
